Caption: Functional activation mapping of cough-related brain regions in healthy individuals based on BOLD fMRI studies. The schematic depicts the pathway from airway sensory stimulation to central processing. These signals form a dynamic network regulating urge-to-cough encoding, spatial localization, and motor inhibition. Created with BioRender.com. ACC, anterior cingulate cortex; BOLD, blood oxygenation level-dependent; CNF, cuneiform nucleus; DLPFC, dorsolateral prefrontal cortex; fMRI, functional magnetic resonance imaging; NTS, nucleus tractus solitarius; PAG, periaqueductal grey matter; PFC, prefrontal cortex; PPC, posterior parietal cortex; SM1, primary sensorimotor cortex; SMA, supplementary motor area
Paper: Neural mechanisms of cough: insights from multimodal magnetic resonance imaging—a narrative review. Xinyi Liu, et al. J Thorac Dis. 2026 May 27;18(5). PMC13266854, F2
Pathway figure: Functional activation mapping of cough-related brain regions in healthy individuals based on BOLD fMRI studies
